MNXR154826: Passive diffusion of atorvastatin into enterocytes

Reaction: Atorvastatin-acid (MNXM1368376) [side 1] = Atorvastatin-acid (MNXM1368376) [side 2]
Mass and charge balanced. Transport between compartments.
Compounds:
- Atorvastatin-acid (MNXM1368376; biggM:atvacid), C33H35FN2O5, charge 0, SMILES CC(C)C1=C(C(=O)NC2=CC=CC=C2)C(C2=CC=CC=C2)=C(C2=CC=C(F)C=C2)N1CCC(O)CC(O)CC(=O)O

The same reaction in each source database:
- BiGG ATVACIDitr: Atorvastatin-acid [endoplasmic reticulum] = Atorvastatin-acid [cytosol]
- BiGG ATVACIDtdu (Passive diffusion of atorvastatin into enterocytes): Atorvastatin-acid [cytosol] = Atorvastatin-acid [extracellular]
- BiGG EX_atvacid_e (Exchange reaction for atorvastatin in intestinal lumen): Atorvastatin-acid [model boundary] = Atorvastatin-acid [extracellular]
- VMH ATVACIDitr: atorvastatin-acid [cytosol] => atorvastatin-acid [endoplasmic reticulum]
- VMH ATVACIDtdu: atorvastatin-acid [extracellular] => atorvastatin-acid [cytosol]
- VMH ATVACIDte: atorvastatin-acid [cytosol] => atorvastatin-acid [extracellular]
- VMH ATVACIDtepp: atorvastatin-acid [cytosol] => atorvastatin-acid [periplasm]
- VMH ATVACIDtex: atorvastatin-acid [extracellular] => atorvastatin-acid [periplasm]
